EC 4.2.3 (BRENDA)
KEGG pathways: Biosynthesis of secondary metabolites; Diterpenoid biosynthesis; Vitamin B6 metabolism
MetaCyc pathways: 3-carene biosynthesis; 3-dehydroquinate biosynthesis II (archaea); beta-caryophyllene biosynthesis; cembratrienediol biosynthesis; curcumene biosynthesis; farnesene biosynthesis; labdenediol and sclareol biosynthesis; lactate biosynthesis (archaea); methyl phomopsenoate biosynthesis; monoterpene biosynthesis; oleoresin monoterpene volatiles biosynthesis; palustric acid biosynthesis; patchoulol biosynthesis; santalene biosynthesis I